# Degarelix
KEGG drug group DG00736

Members
D08901  Degarelix (INN/USAN)
D08635  Degarelix acetate (USAN)
D09400  Degarelix acetate (JAN)  <JP/US>

Comment
ATC code: L02BX02
